Fnr regulon
Serratia proteamaculans 568, RegPrecise 3

Biological process: Energy metabolism; Anaerobic metabolism
Effector: Oxygen
Regulator family: CRP
Regulator locus tag: Spro_2582
Regulog: Fnr - Enterobacteriales
Regulator type: Transcription factor
Regulation mode: activator (repressor)
Size: 109 genes in 46 operons
Method: comparative genomics reconstruction; positions are relative to the first gene's start codon

Regulated operons:
Operon cydA-cydB
  Site: TTGTTTCAGATCAA at -360 (score 4.7)
  cydA (Spro_1271): Cytochrome d ubiquinol oxidase subunit I (EC 1.10.3.-)
  cydB (Spro_1272): Cytochrome d ubiquinol oxidase subunit II (EC 1.10.3.-)
Operon narX-narL
  Site: TTGATGTAAATCAA at -301 (score 5.4)
  narX (Spro_2899): Nitrate/nitrite sensor protein NarX (EC 2.7.3.-)
  narL (Spro_2900): Nitrate/nitrite response regulator protein NarL, LuxR family
Operon hcp-hcr
  Site: TTGCGCTAAATCAA at -66 (score 4.4)
  hcp (Spro_1666): Hydroxylamine reductase (EC 1.7.-.-)
  hcr (Spro_1665): NADH oxidoreductase hcr (EC 1.-.-.-)
Operon dcuC
  Site: TTGACGGATATCAT at -107 (score 4)
  dcuC (Spro_1579): C4-dicarboxylate transporter DcuC (TC 2.A.61.1.1)
Operon sdhC-sdhD-sdhA-sdhB
  Site: GTGATCTAAATCAC at -249 (score 4.1)
  sdhC (Spro_1263): Succinate dehydrogenase cytochrome b-556 subunit
  sdhD (Spro_1264): Succinate dehydrogenase hydrophobic membrane anchor protein
  sdhA (Spro_1265): Succinate dehydrogenase flavoprotein subunit (EC 1.3.99.1)
  sdhB (Spro_1266): Succinate dehydrogenase iron-sulfur protein (EC 1.3.99.1)
Operon yfiD
  Sites: TTGACATAAAACAT at -189 (score 4.2); TTGACTTTAATCAA at -136 (score 4.9)
  yfiD (Spro_3682): Stress-induced alternate pyruvate formate-lyase subunit
Operon yhcC
  Site: TTGATCTCTGTCAT at -74 (score 4.2)
  yhcC (Spro_4343): COG1242: Predicted Fe-S oxidoreductase
Operon ompW
  Site: TTGATTCAGATCAA at -131 (score 5)
  ompW (Spro_2674): outer membrane protein W; colicin S4 receptor; putative transporter
Operon nqrA-nqrB-nqrC-nqrD-nqrE-nqrF
  Site: ATGATTAAAATCAG at 0 (score 4.3)
  nqrA (Spro_0953): Na-translocating NADH-quinone reductase, subunit A (EC 1.6.5.-)
  nqrB (Spro_0954): Na-translocating NADH-quinone reductase, subunit B (EC 1.6.5.-)
  nqrC (Spro_0955): Na-translocating NADH-quinone reductase, subunit C (EC 1.6.5.-)
  nqrD (Spro_0956): Na-translocating NADH-quinone reductase, subunit D (EC 1.6.5.-)
  nqrE (Spro_0957): Na-translocating NADH-quinone reductase, subunit E (EC 1.6.5.-)
  nqrF (Spro_0958): Na-translocating NADH-quinone reductase, subunit F (EC 1.6.5.-)
Operon nirB-nirD-nirC-cysG
  Site: TTGATTTGCATCAA at -72 (score 5)
  nirB (Spro_4595): Nitrite reductase, large subunit (EC 1.7.1.4)
  nirD (Spro_4596): Nitrite reductase, small subunit (EC 1.7.1.4)
  nirC (Spro_4597): Nitrite transporter
  cysG (Spro_4598): Siroheme synthase / Precorrin-2 oxidase (EC 1.3.1.76) / Sirohydrochlorin ferrochelatase (EC 4.99.1.4) / Uroporphyrinogen-III methyltransferase (EC 2.1.1.107)
Operon yfgF
  Site: TTGATCGCAGTCAA at -137 (score 4.4)
  yfgF (Spro_3543): Predicted cytochrome C-type biogenesis protein
Operon yhjA
  Site: TTGATTATCGTCAA at -89 (score 4.6)
  yhjA (Spro_1968): Cytochrome c551 peroxidase (EC 1.11.1.5)
Operon ndh
  Site: TTGATGTACATCAA at -149 (score 5.2)
  ndh (Spro_1926): NADH dehydrogenase (EC 1.6.99.3)
Operon ackA
  Site: ATGATGTTAATCAT at -121 (score 4.1)
  ackA (Spro_3316): Acetate kinase (EC 2.7.2.1)
Operon Spro_4628-feoB-feoC
  Site: CTGATTTAACTCAC at -284 (score 3.8)
  Spro_4628: Ferrous iron transport protein A
  feoB (Spro_4629): Ferrous iron transport protein B
  feoC (Spro_4630): Ferrous iron-sensisng transcriptional regulator FeoC, FeoC family
Operon adhE
  Site: ATGATTTAAATCAC at -274 (score 4.4)
  adhE (Spro_2704): Alcohol dehydrogenase (EC 1.1.1.1); Acetaldehyde dehydrogenase (EC 1.2.1.10)
Operon Spro_1687-ynfG-ynfH-ynfI
  Sites: TTGATAGCAGACAA at -164 (score 4.2); ATGACGTTTATCAA at -40 (score 4.2)
  Spro_1687: Anaerobic dimethyl sulfoxide reductase chain A (EC 1.8.99.-)
  ynfG (Spro_1688): Anaerobic dimethyl sulfoxide reductase chain B (EC 1.8.99.-)
  ynfH (Spro_1689): Anaerobic dimethyl sulfoxide reductase chain C (EC 1.8.99.-)
  ynfI (Spro_1690): Putative oxidoreductase component of anaerobic dehydrogenases; Functional role page for Chaperone protein TorD
Operon ybiY-ybiW
  Site: TTGATCGAAATCAA at -76 (score 5.1)
  ybiY (Spro_2641): Pyruvate formate-lyase activating enzyme (EC 1.97.1.4)
  ybiW (Spro_2642): Pyruvate formate-lyase (EC 2.3.1.54)
Operon dcuS-dcuR
  Site: TTAATGGCTATCAT at -188 (score 3.3)
  dcuS (Spro_1959): Fumarate respiration sensor kinase protein DcuS
  dcuR (Spro_1958): Fumarate respiration transcriptional regulator DcuR
Operon puuA
  Site: TTGTTCAGCATCAT at 31 (score 3.7)
  puuA (Spro_2068): Gamma-glutamyl-putrescine synthetase (EC 6.3.1.11)
Operon malP-malQ
  Site: TTGCTATTGATCAC at -359 (score 3.8)
  malP (Spro_4636): Maltodextrin phosphorylase (EC 2.4.1.1)
  malQ (Spro_4635): 4-alpha-glucanotransferase (amylomaltase) (EC 2.4.1.25)
Operon focA-pflB
  Sites: ATAATTTAACTCAA at -143 (score 3.9); ATGATCCAAATCAA at -81 (score 4.6)
  focA (Spro_1703): Formate efflux transporter (TC 2.A.44 family)
  pflB (Spro_1702): Pyruvate formate-lyase (EC 2.3.1.54)
Operon frdA-frdB-frdC-frdD
  Site: TTTATAAATATTAA at -63 (score 3.7)
  frdA (Spro_0419): Succinate dehydrogenase flavoprotein subunit (EC 1.3.99.1)
  frdB (Spro_0418): Succinate dehydrogenase iron-sulfur protein (EC 1.3.99.1)
  frdC (Spro_0417): Fumarate reductase subunit C
  frdD (Spro_0416): Fumarate reductase subunit D
Operon narK
  Site:  at -75 (score 5.4)
  narK (Spro_2898): Nitrate/nitrite antiporter
Operon glpA-glpB-glpC
  Site: TTGTTCCTTATCAA at -74 (score 4.3)
  glpA (Spro_0200): Anaerobic glycerol-3-phosphate dehydrogenase subunit A (EC 1.1.5.3)
  glpB (Spro_0201): Anaerobic glycerol-3-phosphate dehydrogenase subunit B (EC 1.1.5.3)
  glpC (Spro_0202): Anaerobic glycerol-3-phosphate dehydrogenase subunit C (EC 1.1.5.3)
Operon ung
  Sites: TTGATTAAAGTCAA at -222 (score 5); ATGTTTTATGTCAA at -169 (score 4.4)
  ung (Spro_3683): Uracil-DNA glycosylase (EC 3.2.2.27)
Operon narG-narH-narJ-narI
  Site: TTGATCGCAATCAA at -140 (score 4.7)
  narG (Spro_2883): Respiratory nitrate reductase alpha chain (EC 1.7.99.4)
  narH (Spro_2882): Respiratory nitrate reductase beta chain (EC 1.7.99.4)
  narJ (Spro_2881): Respiratory nitrate reductase delta chain (EC 1.7.99.4)
  narI (Spro_2880): Respiratory nitrate reductase gamma chain (EC 1.7.99.4)
Operon gltB-gltD
  Site: ATATTAAATATCAA at -330 (score 3.6)
  gltB (Spro_4344): Glutamate synthase [NADPH] large chain (EC 1.4.1.13)
  gltD (Spro_4345): Glutamate synthase [NADPH] small chain (EC 1.4.1.13)
Operon moaA-moaB-moaC-moaD-moaE
  Site: GTGATTCCGGTCAA at -312 (score 3.7)
  moaA (Spro_1320): Molybdenum cofactor biosynthesis protein MoaA
  moaB (Spro_1321): Molybdenum cofactor biosynthesis protein MoaB
  moaC (Spro_1322): Molybdenum cofactor biosynthesis protein MoaC
  moaD (Spro_1323): Molybdenum cofactor biosynthesis protein MoaD
  moaE (Spro_1324): Molybdenum cofactor biosynthesis protein MoaE
Operon nuoA-nuoB-nuoD-nuoE-nuoF-nuoG-nuoH-nuoI-nuoJ-nuoK-nuoL-nuoM-nuoN
  Site: TTTCTACACATCAA at -280 (score 3.8)
  nuoA (Spro_3308): NADH ubiquinone oxidoreductase chain A (EC 1.6.5.3)
  nuoB (Spro_3307): NADH-ubiquinone oxidoreductase chain B (EC 1.6.5.3)
  nuoD (Spro_3306): NADH-ubiquinone oxidoreductase chains C and D (EC 1.6.5.3)
  nuoE (Spro_3305): NADH-ubiquinone oxidoreductase chain E (EC 1.6.5.3)
  nuoF (Spro_3304): NADH-ubiquinone oxidoreductase chain F (EC 1.6.5.3)
  nuoG (Spro_3303): NADH-ubiquinone oxidoreductase chain G (EC 1.6.5.3)
  nuoH (Spro_3302): NADH-ubiquinone oxidoreductase chain H (EC 1.6.5.3)
  nuoI (Spro_3301): NADH-ubiquinone oxidoreductase chain I (EC 1.6.5.3)
  nuoJ (Spro_3300): NADH-ubiquinone oxidoreductase chain J (EC 1.6.5.3)
  nuoK (Spro_3299): NADH-ubiquinone oxidoreductase chain K (EC 1.6.5.3)
  nuoL (Spro_3298): NADH-ubiquinone oxidoreductase chain L (EC 1.6.5.3)
  nuoM (Spro_3297): NADH-ubiquinone oxidoreductase chain M (EC 1.6.5.3)
  nuoN (Spro_3296): NADH-ubiquinone oxidoreductase chain N (EC 1.6.5.3)
Operon uxaC-uxaA
  Site: TTGAGTGATATCAC at -227 (score 3.9)
  uxaC (Spro_4321): Uronate isomerase (EC 5.3.1.12)
  uxaA (Spro_4320): Altronate hydrolase (EC 4.2.1.7)
Operon dcuB
  Site: CAGATTAAAATCAA at -189 (score 3.8)
  dcuB (Spro_3863): C4-dicarboxylate transporter DcuB
Operon katG
  Site: TTATTTAAAATCAG at -139 (score 3.7)
  katG (Spro_3192): Catalase (EC 1.11.1.6) / Peroxidase (EC 1.11.1.7)
Operon ysgA
  Site: TTAATGCAGGTCAA at -174 (score 3.8)
  ysgA (Spro_0243): Predcited carboxymethylenebutenolidase (EC 3.1.1.45)
Operon icdA
  Site: TTGATGGAAAGCAA at -3 (score 4.3)
  icdA (Spro_2025): Isocitrate dehydrogenase (EC 1.1.1.42)
Operon pdhR-aceE-aceF-lpdA
  Site: CTGATTTCGATCAA at -117 (score 4.6)
  pdhR (Spro_4012): Pyruvate dehydrogenase complex transcriptional regulator PdhR, GntR family
  aceE (Spro_4011): Pyruvate dehydrogenase E1 component (EC 1.2.4.1)
  aceF (Spro_4010): Dihydrolipoamide acetyltransferase component of pyruvate dehydrogenase complex (EC 2.3.1.12)
  lpdA (Spro_4009): Dihydrolipoamide dehydrogenase of pyruvate dehydrogenase complex (EC 1.8.1.4)
Operon nrdD-nrdG
  Site: TTGTTCTACGTCAA at -217 (score 4.7)
  nrdD (Spro_0525): Ribonucleotide reductase of class III (anaerobic), large subunit (EC 1.17.4.2)
  nrdG (Spro_0524): Ribonucleotide reductase of class III (anaerobic), activating protein (EC 1.97.1.4)
Operon pfkA
  Site: GTGACTTGAATCAA at -145 (score 4.1)
  pfkA (Spro_4807): 6-phosphofructokinase (EC 2.7.1.11)
Operon ssuE-ssuA-ssuD-ssuC-ssuB
  Site: TTGATTAAAAGCAA at -256 (score 4.6)
  ssuE (Spro_1739): FMN reductase (EC 1.5.1.29)
  ssuA (Spro_1738): Sulfonate ABC transporter, periplasmic sulfonate-binding protein ssuA / Alkanesulfonates-binding protein
  ssuD (Spro_1737): Alkanesulfonate monooxygenase (EC 1.14.14.5)
  ssuC (Spro_1736): Alkanesulfonates transport system permease protein
  ssuB (Spro_1735): Alkanesulfonates ABC transporter ATP-binding protein / Sulfonate ABC transporter, ATP-binding subunit SsuB
Operon pepT
  Site: ATGATTTCCGTTAA at -96 (score 3.6)
  pepT (Spro_2009): Tripeptide aminopeptidase (EC 3.4.11.4)
Operon cyoA-cyoB-cyoC-cyoD-cyoE
  Site: TTCTTTTACATTAA at -293 (score 3.6)
  cyoA (Spro_1090): Cytochrome O ubiquinol oxidase subunit II (EC 1.10.3.-)
  cyoB (Spro_1089): Cytochrome O ubiquinol oxidase subunit I (EC 1.10.3.-)
  cyoC (Spro_1088): Cytochrome O ubiquinol oxidase subunit III (EC 1.10.3.-)
  cyoD (Spro_1087): Cytochrome O ubiquinol oxidase subunit IV (EC 1.10.3.-)
  cyoE (Spro_1086): Heme O synthase, protoheme IX farnesyltransferase (EC 2.5.1.-) COX10-CtaB
Operon ubiC-ubiA
  Site: TTGCTGGAGATCAC at -223 (score 3.6)
  ubiC (Spro_4464): Chorismate--pyruvate lyase (EC 4.1.3.40)
  ubiA (Spro_4463): 4-hydroxybenzoate polyprenyltransferase (EC 2.5.1.-)
Operon arcA
  Site: TTGATATATGTCAA at -299 (score 5.1)
  arcA (Spro_0681): Aerobic respiration control protein arcA
Operon fnr
  Site: TTGACGCATATCAA at -34 (score 4.4)
  fnr (Spro_2582): Fumarate and nitrate reduction regulatory protein
Operon glpT-glpQ
  Site: TTGATAAGGAACAA at -305 (score 4.3)
  glpT (Spro_0199): Glycerol-3-phosphate transporter
  glpQ (Spro_0198): Glycerophosphoryl diester phosphodiesterase, periplasmic (EC 3.1.4.46)
Operon gnd
  Site: ATTATTTGAATTAA at -384 (score 3.3)
  gnd (Spro_1608): 6-phosphogluconate dehydrogenase, decarboxylating (EC 1.1.1.44)
